Reaction: Bisphenol A <-> 5-Hydroxybisphenol A (SABIO-RK)
Pathways: Bisphenol degradation; Microbial metabolism in diverse environments
KEGG Reaction: R06881